iIS312_Amastigote: *Transport, Peroxisomal
Organism: Trypanosoma cruzi Dm28c
12 reactions.

reaction | equation | compartment | EC | gene rule | PMID
Orn-L transport | L Ornithine C5H13N2O2 [peroxisome/glyoxysome] ⇌ L Ornithine C5H13N2O2 [cytosol] | several | - | - | -
Arginine transport | L-Arginine [cytosol] ⇌ L-Arginine [peroxisome/glyoxysome] | several | - | - | -
Glycerol phopshate free diffusion | Glycerol 3-phosphate [peroxisome/glyoxysome] ⇌ Glycerol 3-phosphate [cytosol] | several | - | - | -
Gthrd transport | Reduced glutathione [cytosol] ⇌ Reduced glutathione [peroxisome/glyoxysome] | several | - | - | -
Oxaloacetate transport, glycosomal | Oxaloacetate [peroxisome/glyoxysome] ⇌ Oxaloacetate [cytosol] | several | - | - | -
L-asparagine transport glycosome | L-Asparagine [cytosol] ⇌ L-Asparagine [peroxisome/glyoxysome] | several | - | - | -
Gthox transport | Oxidized glutathione [cytosol] ⇌ Oxidized glutathione [peroxisome/glyoxysome] | several | - | - | -
L-ribulose transport glycosomal | L-Ribulose [cytosol] ⇌ L-Ribulose [peroxisome/glyoxysome] | several | - | - | -
L-ribulose 5-phosphate transport glycosomal | L-Ribulose 5-phosphate [cytosol] ⇌ L-Ribulose 5-phosphate [peroxisome/glyoxysome] | several | - | - | -
Hydroxymethylglutaryl-CoA reversible peroxisomal transport | Hydroxymethylglutaryl CoA [cytosol] ⇌ Hydroxymethylglutaryl CoA [peroxisome/glyoxysome] | several | - | - | -
UDPglucose glycosome transport | UDPglucose [cytosol] ⇌ UDPglucose [peroxisome/glyoxysome] | several | - | - | -
UDPgalactose glycosome transport | UDPgalactose [cytosol] ⇌ UDPgalactose [peroxisome/glyoxysome] | several | - | - | -